enabled by rela Drer
GO-CAM causal activity model. Organism: Danio rerio.

Steps, upstream to downstream:
1. activity of rela [PMID 32321758]
   is causally upstream of or within defense response to virus [PMID 32321758]
2. activity of rela [PMID 32321758]
   is causally upstream of or within step 3 (positive regulation of DNA-templated transcription) [PMID 32321758]
3. positive regulation of DNA-templated transcription
   part of: defense response to virus [PMID 32321758]

Gene products: rela